Reaction: GTP (MNXM1103553) + beta-L-fucose 1-phosphate (MNXM1107990) + H(+) (MNXM1) = GDP-L-fucose (MNXM1106004) + diphosphate (MNXM11)
Mass and charge balanced.
Compounds:
- GTP (MNXM1103553; chebi:37565), C10H12N5O14P3, charge -4, SMILES NC1=NC2=C(N=CN2[C@@H]2O[C@H](COP(=O)([O-])OP(=O)([O-])OP(=O)([O-])[O-])[C@@H](O)[C@H]2O)C(=O)N1
- beta-L-fucose 1-phosphate (MNXM1107990; chebi:57268), C6H11O8P, charge -2, SMILES C[C@@H]1O[C@H](OP(=O)([O-])[O-])[C@@H](O)[C@H](O)[C@@H]1O
- H(+) (MNXM1; mnx:PROTON), H, charge 1, SMILES [H+]
- GDP-L-fucose (MNXM1106004; seedM:cpd00272), C16H23N5O15P2, charge -2, SMILES C[C@@H]1O[C@@H](OP(=O)([O-])OP(=O)([O-])OC[C@H]2O[C@@H](N3C=NC4=C3N=C(N)NC4=O)[C@H](O)[C@@H]2O)[C@@H](O)[C@H](O)[C@@H]1O
- diphosphate (MNXM11; chebi:33019), HO7P2, charge -3, SMILES [H]OP(=O)([O-])OP(=O)([O-])[O-]

The same reaction in each source database:
- ModelSEED: GTP + L-Fucose 1-phosphate = PPi + GDP-L-fucose

Names: GTP:beta-L-fucose-1-phosphate guanylyltransferase; Fucose-1-phosphate guanylyltransferase; R01951; rxn71_p; rxn71_g; fucose-1-phosphate guanylyltransferase
EC numbers: 2.7.7.30 (fucose-1-phosphate guanylyltransferase)
Source identifiers: ModelSEED rxn01431, ModelSEED rxn32533, ModelSEED rxn32536
MetaNetX MNXR151971
